Curated chemical-gene interactions, Comparative Toxicogenomics Database
Organism: Canis lupus familiaris

Effects on cell and tissue processes:
- the compound results in increased regulation of heart rate, in Heart (PMID 6104851)

Compound: Tretoquinol (MeSH D014213)
